# ArgR - Streptomycetaceae

Organism: Streptomycetaceae
Source: RegPrecise 3
Regulator type: Transcription factor
Regulation mode: repressor (activator)
Genomes: Streptomyces coelicolor A3(2) (10 genes); Streptomyces avermitilis MA-4680 (10 genes); Streptomyces griseus subsp. griseus NBRC 13350 (9 genes); Streptomyces scabiei 87.22 (8 genes)
Most common sites: TTCTGCATACTCATGCATGA, GATTGCATAAACGTGCAGCG, AAACGTATAGTCATGCCATC, CTTTGCATGGTCATGCGTAA, TCATGCGTAATGATGCATAC, ACATGCAGAGTTCTGCATAC

Regulated gene orthologs, most conserved first:
- argG (Argininosuccinate synthase (EC 6.3.4.5)): 4 of 4 genomes (SCO7036, SAV_801, SGR_3668, SCAB_44121)
- argH (Argininosuccinate lyase (EC 4.3.2.1)): 4 of 4 genomes (SCO1570, SAV_6779, SGR_5967, SCAB_74301)
- SCO1086 (Putative transglutaminase): 4 of 4 genomes (SCO1086, SAV_1487, SGR_6519, SCAB_82621)
- argC (N-acetyl-gamma-glutamyl-phosphate reductase (EC 1.2.1.38)): 4 of 4 genomes (SCO1580, SAV_6763, SGR_5960, SCAB_74201)
- argJ (Glutamate N-acetyltransferase (EC 2.3.1.35) / N-acetylglutamate synthase (EC 2.3.1.1)): 4 of 4 genomes (SCO1579, SAV_6764, SGR_5961, SCAB_74211)
- argB (Acetylglutamate kinase (EC 2.7.2.8)): 4 of 4 genomes (SCO1578, SAV_6765, SGR_5962, SCAB_74221)
- argD (Acetylornithine aminotransferase (EC 2.6.1.11)): 4 of 4 genomes (SCO1577, SAV_6766, SGR_5963, SCAB_74231)
- argR (Arginine metabolism transcriptional regulator ArgR, ArgR family): 4 of 4 genomes (SCO1576, SAV_6767, SGR_5964, SCAB_74241)
- SCO2628 (Predicted transcriptional regulator, LuxR family): 2 of 4 genomes (SCO2686, SAV_3165)
- cpdB (2',3'-cyclic-nucleotide 2'-phosphodiesterase (EC 3.1.4.16)): 1 of 4 genomes (SCO2015)

Biological process: Arginine biosynthesis
Effector: Arginine
Regulator family: ArgR
